Pathway: ubiquinone biosynthesis
Organism: Rickettsia bellii (strain OSU 85-389)

Class: Cofactor biosynthesis

Member: Ubiquinone/menaquinone biosynthesis C-methyltransferase UbiE, gene ubiE (A1I_06730), UniProt A8GXR2, EC 2.1.1.163, 2.1.1.201
  a 2-demethylmenaquinol + S-adenosyl-L-methionine = a menaquinol + S-adenosyl-L-homocysteine + H(+) [RHEA:42640]
  a 2-methoxy-6-(all-trans-polyprenyl)benzene-1,4-diol + S-adenosyl-L-methionine = a 5-methoxy-2-methyl-3-(all-trans-polyprenyl)benzene-1,4-diol + S-adenosyl-L-homocysteine + H(+) [RHEA:28286]
  Evidence for the pathway: by sequence model
Member: Ubiquinone biosynthesis O-methyltransferase, gene ubiG (A1I_05420), UniProt A8GX11, EC 2.1.1.222, 2.1.1.64
  a 3-demethylubiquinol + S-adenosyl-L-methionine = a ubiquinol + S-adenosyl-L-homocysteine + H(+) [RHEA:44380]
  a 3-(all-trans-polyprenyl)benzene-1,2-diol + S-adenosyl-L-methionine = a 2-methoxy-6-(all-trans-polyprenyl)phenol + S-adenosyl-L-homocysteine + H(+) [RHEA:31411]
  Evidence for the pathway: by sequence model
